MNXR131411: protein-ribulosamine 3-kinase

Reaction: Erythrulosecadaverine + ATP = Erythrulosecadaverine 3-phosphate + ADP
Not balanced or not checked.
Compounds:
- Erythrulosecadaverine (MNXM167699; sabiorkM:27836)
- ATP (MNXM3; chebi:30616), C10H12N5O13P3, charge -4, SMILES NC1=NC=NC2=C1N=CN2[C@@H]1O[C@H](COP(=O)([O-])OP(=O)([O-])OP(=O)([O-])[O-])[C@@H](O)[C@H]1O
- Erythrulosecadaverine 3-phosphate (MNXM167700; sabiorkM:27835)
- ADP (MNXM40333; chebi:456216), C10H12N5O10P2, charge -3, SMILES NC1=NC=NC2=C1N=CN2[C@@H]1O[C@H](COP(=O)([O-])OP(=O)([O-])[O-])[C@@H](O)[C@H]1O
EC numbers: 2.7.1.172 (protein-ribulosamine 3-kinase)

The same reaction in each source database:
- SABIO-RK 12616: ATP + Erythrulosecadaverine = ADP + Erythrulosecadaverine 3-phosphate
